5 reactions in ModelSEED biochemistry, ordered through shared intermediates.

1. Farnesyldiphosphate <=> PPi + epi-Isozizaene
  (2E,6E)-farnesyl-diphosphate diphosphate-lyase [(+)-epi-isozizaene-forming], rxn07621; EC 4.2.3.37
2. NADPH + O2 + H+ + epi-Isozizaene => H2O + NADP + (5S)-Albaflavenol
  (+)-epi-isozizaene,NADPH:oxygen oxidoreductase (5S-hydroxylating), rxn15821; EC 1.14.13.106
3. NADPH + O2 + H+ + (5S)-Albaflavenol => 2 H2O + NADP + Albaflavenone
  (5S)-albaflavenol,NADPH:oxygen 5-oxidoreductase, rxn15822; EC 1.14.13.106
4. NADPH + O2 + H+ + epi-Isozizaene => H2O + NADP + (5R)-Albaflavenol
  (+)-epi-isozizaene,NADPH:oxygen oxidoreductase (5R-hydroxylating), rxn15823; EC 1.14.13.106
5. NADPH + O2 + H+ + (5R)-Albaflavenol => 2 H2O + NADP + Albaflavenone
  (5R)-albaflavenol,NADPH:oxygen 5-oxidoreductase, rxn15824; EC 1.14.13.106

These steps belong to the MetaCyc pathway albaflavenone biosynthesis.
Classes: Antibiotic Biosynthesis; Secondary Metabolite Biosynthesis